MNXR108947: 5-formyl-3-hydroxy-2-methylpyridine-4-carboxylate:NAD+ 5-oxidoreductase

Reaction: NADH + 2 H(+) + 5-hydroxy-6-methylpyridine-3,4-dicarboxylate = 5-formyl-3-hydroxy-2-methylpyridine-4-carboxylate + NAD(+) + H2O
Mass and charge balanced.
Compounds:
- NADH (MNXM10; chebi:57945), C21H27N7O14P2, charge -2, SMILES NC(=O)C1=CN([C@@H]2O[C@H](COP(=O)([O-])OP(=O)([O-])OC[C@H]3O[C@@H](N4C=NC5=C4N=CN=C5N)[C@H](O)[C@@H]3O)[C@@H](O)[C@H]2O)C=CC1
- H(+) (MNXM1; mnx:PROTON), H, charge 1, SMILES [H+]
- 5-hydroxy-6-methylpyridine-3,4-dicarboxylate (MNXM3187; chebi:77620), C8H5NO5, charge -2, SMILES CC1=C([O-])C(C(=O)[O-])=C(C(=O)[O-])C=[NH+]1
- 5-formyl-3-hydroxy-2-methylpyridine-4-carboxylate (MNXM35254; chebi:140633), C8H6NO4, charge -1, SMILES CC1=NC=C(C=O)C(C(=O)[O-])=C1O
- NAD(+) (MNXM8; chebi:57540), C21H26N7O14P2, charge -1, SMILES NC(=O)C1=CC=C[N+]([C@@H]2O[C@H](COP(=O)([O-])OP(=O)([O-])OC[C@H]3O[C@@H](N4C=NC5=C4N=CN=C5N)[C@H](O)[C@@H]3O)[C@@H](O)[C@H]2O)=C1
- H2O (WATER; mnx:WATER), H2O, charge 0, SMILES [H]O[H]
EC numbers: 1.1.1; 1.2.1.100 (5-formyl-3-hydroxy-2-methylpyridine 4-carboxylate 5-dehydrogenase)

The same reaction in each source database:
- KEGG R04524 (5-formyl-3-hydroxy-2-methylpyridine-4-carboxylate:NAD+ 5-oxidoreductase): 3-Hydroxy-2-methylpyridine-4,5-dicarboxylate + NADH + H+ <=> 2-Methyl-3-hydroxy-5-formylpyridine-4-carboxylate + H2O + NAD+
- MetaCyc RXN-8756: 5-formyl-3-hydroxy-2-methylpyridine-4-carboxylate + H2O + NAD+ => 3-hydroxy-2-methylpyridine-4,5-dicarboxylate + NADH + 2 H+
- Rhea 19693: 5-formyl-3-hydroxy-2-methylpyridine-4-carboxylate + NAD(+) + H2O = 5-hydroxy-6-methylpyridine-3,4-dicarboxylate + NADH + 2 H(+)
- SABIO-RK 4202: NADH + H+ + 3-Hydroxy-2-methylpyridine-4,5-dicarboxylate = NAD+ + H2O + 2-Methyl-3-hydroxy-5-formylpyridine-4-carboxylate
- ModelSEED rxn45069: H2O + NAD + 5-formyl-3-hydroxy-2-methylpyidine-4-carboxylate = NADH + 2 H+ + 3-Hydroxy-2-methylpyridine-4,5-dicarboxylate
